# 2'-deoxymugineic acid:NADP+ 3''-oxidoreductase
KEGG reaction R07142

[Equation]
2'-Deoxymugineic acid + NADP+ <=> 3''-Deamino-3''-oxonicotianamine + NADPH + H+

[Compounds]
- NADPH (C00005, C21H30N7O17P3)
- NADP+ (C00006, C21H29N7O17P3)
- H+ (C00080, H)
- 2'-Deoxymugineic acid (C15485, C12H20N2O7)
- 3''-Deamino-3''-oxonicotianamine (C15486, C12H18N2O7)

[Substrate-product pairs]
- NADPH / NADP+ (RC00001)
- 2'-Deoxymugineic acid / 3''-Deamino-3''-oxonicotianamine (RC00031)

[Pathways]
- Biosynthesis of various plant secondary metabolites (map00999)
- Metabolic pathways (map01100)
- Biosynthesis of secondary metabolites (map01110)

[Modules]
- Mugineic acid biosynthesis, methionine => 3-epihydroxymugineic acid (M00953)

[Enzymes]
- 3''-deamino-3''-oxonicotianamine reductase (EC 1.1.1.285)

[Orthologs]
- 3''-deamino-3''-oxonicotianamine reductase (DMAS1, K22374): Arabidopsis AT1G59950, AT1G59960

[Cross-references]
- RHEA: 16140
